Glycerol degradation via glycerol kinase pathway in Shewanella putrefaciens (strain CN-32 / ATCC BAA-453)

Class: Polyol metabolism

Sub-pathway: sn-glycerol 3-phosphate from glycerol
Step 1 of 1: Glycerol kinase, gene glpK (Sputcn32_0476), UniProt A4Y2M5, EC 2.7.1.30
  glycerol + ATP = sn-glycerol 3-phosphate + ADP + H(+) [RHEA:21644]
  Regulation: Inhibited by fructose 1,6-bisphosphate (FBP).
  Evidence for the pathway: by sequence model
